Gamma-lactones (cpd37215) in ModelSEED biochemistry

formula C4H3O2R3, charge 0; SMILES *C1OC(=O)C(*)C1*

Synonyms: 1,4-lactones; a 1,4-lactone; a gamma-lactone; butyrolactones; gamma-Laktone; gamma-lactona; gamma-lactonas

MetaCyc Gamma-lactones; ChEBI 37581

Consumed in:
- H2O + Gamma-lactones <=> 2 H+ + CPD-8575 (rxn46710)
- H2O + Gamma-lactones <=> H+ + a 4-hydroxyacid (rxn48779)